MNXR206907: reaction in the MetaNetX namespace

Reaction: Sm (D18:1/18:0), Sphingomyelin (MNXM1560752) [side 1] + H(+) (MNXM1) [side 2] + ADP (MNXM40333) [side 2] + phosphate (MNXM9) [side 2] = Sm (D18:1/18:0), Sphingomyelin (MNXM1560752) [side 2] + ATP (MNXM3) [side 2] + H2O (WATER) [side 2]
Mass and charge balanced. Transport between compartments.
Compounds:
- Sm (D18:1/18:0), Sphingomyelin (MNXM1560752; vmhM:sphmyln18118_hs), C41H84N2O6P, charge 1, SMILES CCCCCCCCCCCCCC=CC(O)C(COP(=O)(O)OCC[N+](C)(C)C)N=C(O)CCCCCCCCCCCCCCCCC
- H(+) (MNXM1; mnx:PROTON), H, charge 1, SMILES [H+]
- ADP (MNXM40333; chebi:456216), C10H12N5O10P2, charge -3, SMILES NC1=NC=NC2=C1N=CN2[C@@H]1O[C@H](COP(=O)([O-])OP(=O)([O-])[O-])[C@@H](O)[C@H]1O
- phosphate (MNXM9; chebi:43474), HO4P, charge -2, SMILES [H]OP(=O)([O-])[O-]
- ATP (MNXM3; chebi:30616), C10H12N5O13P3, charge -4, SMILES NC1=NC=NC2=C1N=CN2[C@@H]1O[C@H](COP(=O)([O-])OP(=O)([O-])OP(=O)([O-])[O-])[C@@H](O)[C@H]1O
- H2O (WATER; mnx:WATER), H2O, charge 0, SMILES [H]O[H]

The same reaction in each source database:
- VMH SPHMYLN18118_hs_ATPt: Water [cytosol] + ATP [cytosol] + Sm (D18:1/18:0), Sphingomyelin [cytosol] => h [cytosol] + ADP [cytosol] + hydrogenphosphate [cytosol] + Sm (D18:1/18:0), Sphingomyelin [extracellular]
